Overcoming Resistance to Drugs Targeting KRASG12C Mutation
Overcoming Resistance to Drugs Targeting KRASG12C Mutation. Delong Jiao, et al. Innovation (Camb). 2020 Aug 28;1(2):100035. PMC7491749, F3

Intrinsic Resistance to Drugs Targeting K-RasG12C.(A) K-RasG12C inhibitors function mainly through suppressing the MAPK/ERK signaling pathway and variably affecting other growth-promoting signaling pathways, including the PI3K/AKT/mTORC1 pathway.(B and C) However, the extent to which cell proliferation depends on the MAPK/ERK pathway varies across models. KRASG12C mutant cells that heavily depend upon MAPK/ERK signaling for proliferation are highly sensitive to K-RasG12C inhibitors (B). Otherwise, cells will be refractory to K-RasG12C inhibition (C).(D) Secondary KRAS mutations conferring either increased GEF activity or decreased GAP activity to K-Ras protein will result in resistance to K-RasG12C inhibitors.(E) The mutation status of KRASG12C may be heterogeneous among primary tumor and metastases, as well as across individual intratumor cancer cells, which leads to inconsistent responses to K-RasG12C inhibitors among patients.

Candidate Homo sapiens genes, from OCR of the figure and alias matching: MAPK1, MAPK3, MAPK11, MAPK12, MAPK13, MAPK14, MAPK8, MAPK9, MAPK10, EPHB2, MTOR, RPTOR, AKT1, AKT2, AKT3, PIK3CA, PIK3CB, PIK3CD, PIK3CG, PIK3R3, PIK3R4, PIK3R5, PIK3R6, PIK3R1, PIK3R2, KRAS, NRAS, ARHGEF2, SLC2A4RG, RASA1, RGS6
